MNXR193482: reaction in the MetaNetX namespace

Reaction: GDP + beta-D-Man-(1->4)-alpha-D-Gal-(1->4)-alpha-L-rha-(1->3)-GlcNAc-PP-Und + H(+) = GDP-alpha-D-mannose + alpha-D-Gal-(1->4)-alpha-L-rha-(1->3)-GlcNAc-PP-undecaprenol
Mass and charge balanced.
EC numbers: 2.4.1

The same reaction in each source database:
- MetaCyc RXN-21871: GDP-alpha-D-mannose + alpha-D-Gal-(1->4)-alpha-L-rha-(1->3)-GlcNAc-PP-undecaprenol => GDP + beta-D-Man-(1->4)-alpha-D-Gal-(1->4)-alpha-L-rha-(1->3)-GlcNAc-PP-Und + H+
